mir25 (ZFIN:ZDB-MIRNAG-041228-18)
Organism: Danio rerio
Type: Gene Ontology causal activity model

Annotated activities:
- mir25 has no recorded molecular function [GO_REF:0000015]
- mir25 acts causally upstream of or within regulation of neural precursor cell proliferation [PMID 23516276]
- mir25 acts causally upstream of or within miRNA-mediated post-transcriptional gene silencing [PMID 11679670]
Other statements:
- mir25 has no recorded location [GO_REF:0000015]